Silybin
organism not stated, Comparative Toxicogenomics Database, MeSH D000077385

Silybin results in decreased expression of:
- BIRC5 (PMID 24440808)

Silybin results in increased expression of:
- TNFRSF10B (PMID 24440808)

Silybin results in increased susceptibility to protein:
- TNFSF10 (PMID 24440808)

Interactions in context:
- [Silybin binds to PDIA3 protein] promotes the reaction [PDIA3 protein binds to APEX1 protein] (PMID 24530445)
- [Silybin results in decreased expression of BIRC5] which results in increased susceptibility to TNFSF10 protein (PMID 24440808)
- Silybin binds to and affects the localization of PDIA3 protein (PMID 24530445)
- [Silybin results in increased expression of TNFRSF10B] which results in increased susceptibility to TNFSF10 protein (PMID 24440808)
